Etomidate
Mus musculus, Comparative Toxicogenomics Database, MeSH D005045

Etomidate results in decreased expression of protein:
- Cldn1, Cldn4, Tjp1 (PMID 38604439)

Etomidate results in decreased activity of protein:
- Cyp11b1 (PMID 18651133)

Interactions in context:
- Etomidate inhibits the reaction [Colforsin results in increased activity of CYP11B1 protein] (PMID 18651133)
- Etomidate binds to and results in increased activity of GABRA5 protein (PMID 16597725)
- GABRA5 protein affects the susceptibility to Etomidate (PMID 16597725)
- GABRB2 protein affects the susceptibility to Etomidate (PMID 12490572)
- GABRB3 protein results in increased susceptibility to Etomidate (PMID 9523823)

Effects on cell and tissue processes:
- Etomidate results in decreased gamma-aminobutyric acid biosynthetic process, in Brain, Colon (PMID 38604439)
- Etomidate results in decreased glycerophospholipid metabolic process, in Brain, Colon (PMID 38604439)
- Etomidate results in increased negative regulation of gamma-aminobutyric acid secretion, in Blood, Serum (PMID 38604439)
- Etomidate results in increased negative regulation of response to drug (PMID 38604439)
- Etomidate results in increased negative regulation of serotonin biosynthetic process, in Brain, Colon (PMID 38604439)
- Etomidate results in increased negative regulation of serotonin secretion, in Blood, Serum (PMID 38604439)
- Etomidate results in increased positive regulation of apoptotic process, in Brain, Hippocampus, Prefrontal Cortex (PMID 38604439)
